MNXR181100: alcohol dehydrogenase [NAD(P)+]

Reaction: (1R,2R,4R)-dihydrocarveol + NADP(+) = (R)-(+)-citronellal + NADPH
Not balanced or not checked.
Compounds:
- (1R,2R,4R)-dihydrocarveol (MNXM1108229; chebi:149), C10H18O, charge 0, SMILES C=C(C)[C@@H]1CC[C@@H](C)[C@H](O)C1
- NADP(+) (MNXM5; chebi:58349), C21H25N7O17P3, charge -3, SMILES NC(=O)C1=CC=C[N+]([C@@H]2O[C@H](COP(=O)([O-])OP(=O)([O-])OC[C@H]3O[C@@H](N4C=NC5=C4N=CN=C5N)[C@H](OP(=O)([O-])[O-])[C@@H]3O)[C@@H](O)[C@H]2O)=C1
- (R)-(+)-citronellal (MNXM5387; chebi:299), C10H18O, charge 0, SMILES CC(C)=CCC[C@@H](C)CC=O
- NADPH (MNXM738702; chebi:57783), C21H26N7O17P3, charge -4, SMILES NC(=O)C1=CN([C@@H]2O[C@H](COP(=O)([O-])OP(=O)([O-])OC[C@H]3O[C@@H](N4C=NC5=C4N=CN=C5N)[C@H](OP(=O)([O-])[O-])[C@@H]3O)[C@@H](O)[C@H]2O)C=CC1
EC numbers: 1.1.1.71 (alcohol dehydrogenase [NAD(P)(+)])

The same reaction in each source database:
- ModelSEED rxn35764 (alcohol dehydrogenase [NAD(P)+]; ALCOHOL-DEHYDROGENASE-NADP+-RXN.c.metaexp.CPD-10027_CPD-12885_NADP_NADPH; alcohol dehydrogenase [NAD(P)]; alcohol:NAD(P)+ oxidoreductase; aldehyde reductase (NADPH/NADH); retinal reductase): NADP + H+ + (1R,2R,4R)-Dihydrocarveol = NADPH + (R)-(+)-Citronellal
